A biosynthetic gene cluster
Organism: Streptomyces sp. ICBB 8177 (NCBI taxon 563922)
Biosynthetic class: NRPS, Type I
Locus: KT381463.1
Annotation: completeness unknown, quality questionable.

Genes, in cluster order
- lim1 (AOC89000.1): putative nonribosomal peptide synthetase. predicted role: biosynthetic; domain order AMP-binding - PCP
- lim2 (AOC89001.1): putative nonribosomal peptide synthetase. predicted role: biosynthetic; domain order Condensation_LCL - AMP-binding - PCP - TD
- lim3 (AOC89002.1): putative 3-deoxy-D-arabinoheptulosonate 7-phosphate (DAHP) synthase
- lim4 (AWN56704.1): putative trans-2,3-dihydro-3-hydroxyanthranilic acid (DHHA) oxidoreductase. predicted role: biosynthetic, additional; domain order PKS_KR
- lim5 (AWN56705.1): isochorismatase. predicted role: biosynthetic, additional
- lim6 (AOC89004.1): 2-amino-2-desoxyisochorismic acid (ADIC) synthase. predicted role: biosynthetic, additional
- lim7 (AOC89006.1): putative oxidoreductase. predicted role: biosynthetic, additional
- lim8 (AOC89005.1): putative monoxygenase
- lim9 (AOC89008.1): putative O-methyltransferase. predicted role: biosynthetic, additional; domains Methyltransf_3, PCMT
- lim10 (AOC89009.1): putative L-DOPA-2,3-dioxygenase
- lim11 (AOC89010.1): putative L-tyrosine hydroxylase
- lim12 (AOC89011.2): putative F-420 dependent reductase. predicted role: biosynthetic, additional
- lim13 (AOC89012.1): putative isomerase
- lim14 (AOC89013.1): putative gamma-glutamyltransferase-like hydrolase. predicted role: biosynthetic, additional
- lim15 (AOC89014.1): putative excinuclease ABC subunit A. predicted role: transport
- lim16 (AOC89015.1): putative LLM class flavin-dependent oxidoreductase. predicted role: biosynthetic, additional
- lim17 (AOC89016.1): putative MarR family DNA-binding transcriptional regulator. predicted role: regulatory
- lim18 (AOC89017.1): putative amine oxidase. predicted role: biosynthetic, additional; domains DAO

References: PMID 29517100

This cluster makes limazepine C, limazepine D, limazepine E, limazepine F and 1 more (MIBiG BGC0001652).

Compounds
- limazepine C: C15H16N2O3, 272.1161 Da; SMILES [H][C@@]12CC(CC)=CN1C(=O)C1=CC=C(OC)C(O)=C1N=C2; bioactivity: antibacterial, cytotoxic; database ids npatlas:NPA016210
- limazepine D: C15H14N2O3, 270.1004 Da; SMILES CCC1=CN2C(=C1)C=NC1=C(O)C(OC)=CC=C1C2=O; bioactivity: antibacterial, cytotoxic; database ids npatlas:NPA012119
- limazepine E: C15H16N2O3, 272.1161 Da; SMILES [H][C@@]12C\C(CN1C(=O)C1=CC=C(OC)C(O)=C1N=C2)=C/C; bioactivity: antibacterial, cytotoxic; database ids npatlas:NPA019802
- limazepine F: C14H16N2O2, 244.1212 Da; SMILES [H][C@@]12C\C(CN1C(=O)C1=CC=CC=C1N[C@@H]2O)=C/C; bioactivity: antibacterial, cytotoxic; database ids npatlas:NPA01599
- limazepine A: C15H16N2O4, 288.1110 Da; SMILES [H][C@@]12CC(CC)=CN1C(=O)C1=CC=C(OC)C(O)=C1NC2=O; bioactivity: antibacterial, cytotoxic; database ids npatlas:NPA07410